Caption: Basic pathways of AGE chemistry and associated physiology and pathology. In the classical Maillard reaction (green), AGEs are formed when reducing sugars and proteins interact. Initially, reaction intermediates termed Schiff bases are formed. These subsequently rearrange into ketoamines known as Amadori products or early glycation products. These are more stable products than Schiff bases but, at this point in the reaction, the chemistry is still reversible. After further chemistry, the reaction becomes irreversible and forms AGEs (orange). There are several other cellular pathways, including the polyol pathway (shown) and lipid peroxidation (where oxidants, such as free radicals, “attack” (lightning bolt) lipids that contain carbon-carbon double bonds), that can lead to the formation of reactive dicarbonyls, “termed carbonyl stress” (purple) rapidly accelerating the formation of AGEs. Beyond proteins, lipids and DNA can also undergo glycation, leading to AGEs. Pathways such as the polyol pathway only occur inside the body. AGEs have both physiological roles (orange) and pathological effects (red). (Abbreviations: AGEs, advanced glycation end products; ROS, reactive oxygen species).
Paper: Advanced Glycation End Products (AGEs) and Chronic Kidney Disease: Does the Modern Diet AGE the Kidney?. Amelia K. Fotheringham, et al. Nutrients. 2022 Jul;14(13):2675. PMC9268915, F1
Pathway figure: Advanced Glycation End Products (AGEs) and Chronic Kidney Disease: Does the Modern Diet AGE the Kidney?
